Complex: Grb2-Shp2 complex, FGF stimulated
Species: Mus musculus
Database: CORUM
Description: On the basis of further experiments the authors conclude that FGF stimulation leads to tyrosine phosphorylation of Shp2 and association with the Grb2-Sos complex.
Functions: fibroblast growth factor receptor signaling pathway
Purification: anti tag coimmunoprecipitation
Reference: PMID 9632781

Subunits (2):
- Grb2 (growth factor receptor bound protein 2): Growth factor receptor-bound protein 2
- Ptpn11 (protein tyrosine phosphatase, non-receptor type 11): Tyrosine-protein phosphatase non-receptor type 11
